# Transaldolase (gene TAL, UniProt A7H591, HMDBP12997)

Organism: Campylobacter jejuni subsp. doylei 269.97
EC: 2.2.1.2
Specific function: Transaldolase is important for the balance of metabolites in the pentose-phosphate pathway.
Domains: Transaldolase (PF00923)

## Reactions
reaction R01827 (experimental data)

## Associated metabolites
D-Erythrose

## Pathways
Biosynthesis of amino acids (map01230); Biosynthesis of secondary metabolites (map01110); Carbon metabolism (map01200); Microbial metabolism in diverse environments (map01120); Pentose phosphate pathway (map00030)

## Gene Ontology
Biological process: pentose-phosphate shunt; carbohydrate metabolic process
Cellular component: cytoplasm
Molecular function: sedoheptulose-7-phosphate:D-glyceraldehyde-3-phosphate glyceronetransferase activity